[Thyroglobulin]-L-tyrosine + Iodine <=> [Thyroglobulin]-3-iodo-L-tyrosine + Hydroiodic acid
KEGG reaction R08520

[Equation]
[Thyroglobulin]-L-tyrosine + Iodine <=> [Thyroglobulin]-3-iodo-L-tyrosine + Hydroiodic acid

[Compounds]
  Iodine (C01382, I2)
  Hydroiodic acid (C05590, HI)
  [Thyroglobulin]-3-iodo-L-tyrosine (C16732, C10H9IN2O3R2)
  [Thyroglobulin]-L-tyrosine (C16733, C10H10N2O3R2)

[Substrate-product pairs]
  [Thyroglobulin]-3-iodo-L-tyrosine / [Thyroglobulin]-L-tyrosine (RC00949)

[Enzymes]
  iodide peroxidase (EC 1.11.1.8)

[Comment]
  thyroid peroxidase, TPO
  following after R02810
  subsequently R08521 or R08522
